MNXR191901: reaction in the MetaNetX namespace

Reaction: L-alanine (MNXM1105732) + 2-amino-4-carboxypyrimidine (MNXM6692) + Acceptor (MNXM8975) = L-Lathyrine (MNXM12090) + CO2 (MNXM13) + a reduced two electron carrier (MNXM36)
Not balanced or not checked.
Compounds:
- L-alanine (MNXM1105732; chebi:57972), C3H7NO2, charge 0, SMILES C[C@H]([NH3+])C(=O)[O-]
- 2-amino-4-carboxypyrimidine (MNXM6692; metacycM:2-AMINO-4-CARBOXYPYRIMIDINE), C5H4N3O2, charge -1, SMILES NC1=NC=CC(C(=O)[O-])=N1
- Acceptor (MNXM8975; keggC:C00028)
- L-Lathyrine (MNXM12090; chebi:6259), C7H10N4O2, charge 0, SMILES NC1=NC=CC(C[C@H](N)C(=O)O)=N1
- CO2 (MNXM13; chebi:16526), CO2, charge 0, SMILES O=C=O
- a reduced two electron carrier (MNXM36; metacycM:Donor-H2), H4*, charge 0, SMILES [H][*]([H])([H])[H]

The same reaction in each source database:
- MetaCyc RXN-48: 2-amino-4-carboxypyrimidine + L-alanine + an oxidized electron carrier + H+ => lathyrine + CO2 + a reduced two electron carrier
